Relations of Homo sapiens PDE8A in Comparative Toxicogenomics Database, through Pathway Commons
Pathway Commons computed the links between genes from records about chemicals. Many just mean that two genes share a chemical or a treatment in the cited papers.

PDE8A controls consumption of 3',5'-cyclic AMP [PMID 12681444].
PDE8A has its expression controlled by NOG [PMID 27188386].
PDE8A is affected by Arsenic [PMID 25304211]; Arsenic Trioxide [PMID 22521957]; CGP 52608 [PMID 28238834]; Resveratrol [PMID 23557933]; S-(1,2-dichlorovinyl)-L-cysteine [PMID 35811015]; Salinomycin [PMID 19682730]; Selenium [PMID 19244175]; Vitamin E [PMID 19244175]; acrolein [PMID 32699268]; all-trans-retinoic acid [PMID 21934132]; alpha-pinene [PMID 32699268]; aristolochic acid A [PMID 33212167]; benzo[a]pyrene diol epoxide I [PMID 19150397]; bisphenol A [PMID 33391824]; caffeine [PMID 35688186]; cidofovir anhydrous [PMID 25596134]; cisplatin [PMID 25596134]; clodronic acid [PMID 25596134]; copper(II) sulfate [PMID 19549813]; coumarin [PMID 35688186]; cyclosporin A [PMID 25562108, 25596134]; dioxygen [PMID 25596134]; dipyridamole [PMID 12681444]; dorsomorphin [PMID 27188386]; entinostat [PMID 26272509, 27188386].
PDE8A is affected by ifosfamide [PMID 25596134]; lipopolysaccharide [PMID 35811015]; ozone [PMID 32699268]; perfluorooctane-1-sulfonic acid [PMID 27153767, 37528559]; potassium chromate [PMID 22714537]; testosterone [PMID 33359661]; trichostatin A [PMID 24935251]; valproic acid [PMID 23179753, 24896083, 24935251, 25979313, 26272509, 27188386 and 2 more]; volatile organic compound [PMID 32699268]; zinc sulfate [PMID 12756304]; zoledronic acid [PMID 25596134].
PDE8A is in a complex with RORA.